Fenoxaprop-P-ethyl: biotransformation pathway (enviPath, EAWAG-SOIL)

Fenoxaprop-P-ethyl (AE F046360) is one of the two optically active enantiomeric forms of Fenoxaprop-ethyl (AE F033171), the R(+)-form, which is identical with the D(+)-configuration at the chiral centre. As stated in the comprehensive summary of Tarara, G., 1999b (Fenoxaprop-P-ethyl: Metabolic fate of the 4-hydroxyphenoxypropionic acid moiety and discussion of the radiolabel position; Report OE98/124, Document C005529) the basic behaviour in non-chiral environments (e.g. water solubility, partition coefficient in octanol/water, aqueous hydrolysis) is the same for both enantionmers. Therefore tests on the racemate are also useful to describe the behaviour of one of its enantiomers. Fenoxaprop-P-ethyl belongs to the structural class of heteroaryloxy-phenoxypropionic acids and thus is a well degradable substance. Degradation is shown to proceed basically via two major steps: A rapid ester hydrolysis under formation of the active metabolite Fenoxaprop-P (AE F088406) is followed by a cleavage at the central heterocyclic ether bond. The result is a split of the molecule into two main parts, the chlorobenzoxazolone (AE F054014) and hydroxyphenoxypropionic acid (HOPP-acid, AE F096918). A minor pathway is the degradation of the Fenoxaprop-P to the phenolic metabolite (AE F040356), e.g. the possibility of a cleavage at the alkyl-phenyl ether bond. For HOPP-acid this metabolic step would result in the formation of hydroquinone and hydroxypropionic acid. The hydrolysis at the central ether bond, e.g. loss of the heterocycle, results in a complete loss of biological activity. This ether bond cleavage can be induced either by biotic or abiotic hydrolysis. Two significantly different radiolabel positions (U-14C-chlorophenyl- and 2-14C-dioxyphenyllabel) are possible and both were used to investigate the metabolic fate of these major degradates. Halogene-containing heterocyclic systems like the benzoxazole moiety in Fenoxaprop are rarely known in natural biological processes (Tarara, G., 1999b: Fenoxaprop-P-ethyl: Metabolic fate of the 4-hydroxyphenoxypropionic acid moiety and discussion of the radiolabel position; Report OE98/124, Document C005529). This moiety was therefore regarded as the most critical part for exposure assessment. In soil metabolism studies it was shown that this major metabolite was preferably bound to organic matter. From this organic fraction it could be released only by strong acids. Non-extractable residues accounted for up to 70% AR after 100 days in studies with the U-14C-chlorophenyl-label, 14CO2 amounted for up to 32% AR. In a study with 2-14C-dioxyphenyl-label the HOPP-acid (AE F053022, study conducted with racemic mixture) was only found as minor metabolite, indicating a transient character of this metabolite. A lower formation of bound residues with this radiolabel was accompanied by a higher mineralization rate. 14CO2 amounted for up to 55% AR after 64 days. Non-extractable residues amounted for up to 32% AR. Residues originating form the dioxiphenyl moiety of the parent compound are obviously significantly faster mineralised to CO2 than those originating form the application of the chlorophenyl-label.